Thermodynamics of the reactions of UTP-glucose-1-phosphate uridylyltransferase (EC 2.7.7.9), NIST TECRDB

UTP(aq) + D-glucose 1-phosphate(aq) = pyrophosphate(aq) + UDPglucose(aq)
  Turnquist R.L.; Gillett T.A.; Hansen R.G.; J. Biol. Chem.; 249 7695 (1974). Method: spectrophotometry. Buffer: Tris acetate (0.09 mol dm-3).
  - K' 0.16, T 305.15 K, pH 7.8, rating C
UTP(aq) + D-glucose 1-phosphate(aq) = pyrophosphate(aq) + UDPglucose(aq)
  Knop J.K.; Hansen R.G.; J. Biol. Chem.; 245 2499 (1970). Buffer: Tris acetate (0.10 mol dm-3).
  - K' 0.155, T 303.15 K, pH 7.8, rating B
UTP(aq) + D-glucose 1-phosphate(aq) = pyrophosphate(aq) + UDPglucose(aq)
  Hsiao P.-H.; Su J.-C.; Sung H.-Y.; Proc. Natl. Sci. Counc. Repub. China; 5 31 (1981). Method: enzymatic assay and spectrophotometry. Buffer: Tris (0.00020 mol dm-3) + HCl.
  - K' 0.33, T 310.15 K, pH 7.2, pMg 3.7, rating B
  - K' 0.3, T 310.15 K, pH 7.2, pMg 3.1, rating B
  - K' 0.36, T 310.15 K, pH 7.2, pMg 2.7, rating B
  - K' 0.32, T 310.15 K, pH 7.2, pMg 3.4, rating B
  - K' 0.44, T 310.15 K, pH 7.2, pMg 2, rating B
  - K' 0.32, T 310.15 K, pH 7.2, pMg 3, rating B
  - K' 0.32, T 310.15 K, pH 7.2, pMg 3.22, rating B
  - K' 0.44, T 310.15 K, pH 7.2, pMg 2.4, rating B
UTP(aq) + D-glucose 1-phosphate(aq) = pyrophosphate(aq) + UDPglucose(aq)
  Tsuboi K.K.; Fukunaga K.; Petricciani J.C.; J. Biol. Chem.; 244 1008 (1969). Method: fluorimetry. Buffer: Tris (0.050 mol dm-3).
  - K' 0.26, T 303.15 K, pH 8.5, rating B
UTP(aq) + D-glucose 1-phosphate(aq) = pyrophosphate(aq) + UDPglucose(aq)
  Munch-Petersen A.; Acta Chem. Scand.; 9 1523 (1955). Method: spectrophotometry. Buffer: Tris (0.05 mol dm-3) + HCl.
  - K' 1.5, T 310.15 K, pH 7.4, rating C
UTP(aq) + D-glucose 1-phosphate(aq) = pyrophosphate(aq) + UDPglucose(aq)
  Klenow H.; in "Biochemist's Handbook"; C. Long ed.; D. Van Nostrand Co. Princeton New Jersey (1961) pp. 483-484.
  - K' 1, T 298.15 K, rating D
UTP(aq) + D-glucose 1-phosphate(aq) = pyrophosphate(aq) + UDPglucose(aq)
  Hondo T.; Hara A.; Funaguma T.; Plant Cell Physiol.; 24 61 (1983). Method: spectrophotometry. Buffer: Tris (0.04 mol dm-3) + HCl.
  - K' 0.48, T 310.15 K, pH 8, rating B
UTP(aq) + D-glucose 1-phosphate(aq) = pyrophosphate(aq) + UDPglucose(aq)
  Hansen R.G.; Albrecht G.J.; Bass S.T.; Seifert L.L.; Methods Enzymol.; 8 248 (1966). Method: spectrophotometry. Buffer: Tris acetate (0.1 mol dm-3).
  - K' 0.31, T 298.15 K, pH 7.8, rating C
UTP(aq) + D-glucose 1-phosphate(aq) = pyrophosphate(aq) + UDPglucose(aq)
  Turner D.H.; Turner J.F.; Biochem. J.; 69 448 (1958). Method: chromatography and spectrophotometry. Buffer: Tris (0.2 mol dm-3) + HCl.
  - K' 0.119, T 303.15 K, pH 7.9, pMg 2.6, rating B
  - K' 0.286, T 303.15 K, pH 7, pMg 2.6, rating B
  - K' 0.139, T 303.15 K, pH 7.9, pMg 2.3, rating B
  - K' 0.263, T 303.15 K, pH 7.9, pMg 2, rating B
UTP(aq) + D-glucose 1-phosphate(aq) = pyrophosphate(aq) + UDPglucose(aq)
  Guynn R.W.; Veloso D.; Lawson J.W.R.; Veech R.L.; Biochem. J.; 140 369 (1974). Method: enzymatic assay and spectrophotometry. Buffer: Tris + HCl.
  - K' 0.22, T 311.15 K, pH 7.07, pMg 3, I 0.25 M, rating A
UTP(aq) + D-glucose 1-phosphate(aq) = pyrophosphate(aq) + UDPglucose(aq)
  Villar-Palasi C.; Larner J.; Methods Enzymol.; 6 355 (1963). Method: spectrophotometry. Buffer: Tris (0.025 mol dm-3).
  - K' 1, T 303.15 K, pH 7.45, rating C
UTP(aq) + D-glucose 1-phosphate(aq) = pyrophosphate(aq) + UDPglucose(aq)
  Albrecht G.J.; Bass S.T.; Seifert L.L.; Hansen R.G.; J. Biol. Chem.; 241 2968 (1966). Method: spectrophotometry. Buffer: Tris acetate (0.1 mol dm-3).
  - K' 0.32, T 303.15 K, pH 7.8, rating B
UTP(aq) + D-glucose 1-phosphate(aq) = pyrophosphate(aq) + UDPglucose(aq)
  Gustafson G.L.; Gander J.E.; J. Biol. Chem.; 247 1387 (1972). Method: enzymatic assay and spectrophotometry. Buffer: Tris (0.04 mol dm-3) + HCl.
  - K' 0.26, T 310.15 K, pH 8.5, pMg 3, rating B
  - K' 0.63, T 310.15 K, pH 8.5, pMg 2, rating B
  - K' 0.2, T 310.15 K, pH 8.5, pMg 3.22, rating B
  - K' 0.33, T 310.15 K, pH 8.5, pMg 2.4, rating B
  - K' 0.17, T 310.15 K, pH 8.5, pMg 3.4, rating B
  - K' 0.13, T 310.15 K, pH 8.5, pMg 3.7, rating B